Relations of Homo sapiens LINC00272 in Comparative Toxicogenomics Database, through Pathway Commons

LINC00272 is affected by aflatoxin B1 [PMID 27153756]; clothianidin [PMID 31626844]; sodium arsenite [PMID 34032870].